MNXR105821: Y+LAT2 Utilized transport

Reaction: L-valine [side 1] + Na(+) [side 2] + L-isoleucine [side 2] = L-valine [side 2] + Na(+) [side 1] + L-isoleucine [side 1]
Mass and charge balanced. Transport between compartments.
Compounds:
- L-valine (MNXM199; chebi:57762), C5H11NO2, charge 0, SMILES CC(C)[C@H]([NH3+])C(=O)[O-]
- Na(+) (MNXM27; chebi:29101), Na, charge 1, SMILES [Na+]
- L-isoleucine (MNXM728337; chebi:58045), C6H13NO2, charge 0, SMILES CC[C@H](C)[C@H]([NH3+])C(=O)[O-]

The same reaction in each source database:
- BiGG r1909 (Y+LAT2 Utilized transport): L-Isoleucine [cytosol] + Sodium [cytosol] + L-Valine [extracellular] = L-Valine [cytosol] + L-Isoleucine [extracellular] + Sodium [extracellular]
- VMH r1909: Sodium [extracellular] + L-isoleucine [extracellular] + L-valine [cytosol] => Sodium [cytosol] + L-isoleucine [cytosol] + L-valine [extracellular]
